Relations of Homo sapiens XRCC1 in PhosphoSitePlus, through Pathway Commons

XRCC1 has its phosphorylation controlled by CHEK2 [PMID 18971944, 21712546, 21983960, 24719451]; CSNK2A1 [PMID 15066279, 15367657, 18452278, 18669648, 19651622, 19690332 and 14 more]; CSNK2A2 [PMID 15066279, 15367657, 18452278, 19690332, 20363803, 21406692 and 8 more]; PRKDC [PMID 16397295].